Reaction: 3-Dehydroshikimate <-> H2O + 3,4-Dihydroxybenzoate (SABIO-RK)

Bacillus anthracis: 3-dehydroshikimate dehydratase (EC 4.2.1.118), asbF (Q81RQ4). Source: Structural and functional analysis of AsbF: origin of the stealth 3,4-dihydroxybenzoic acid subunit for petrobactin biosynthesis (PMID 18955706).
  3-Dehydroshikimate => H2O + 3,4-Dihydroxybenzoate; rate law Michaelis-Menten; recombinant; pH 7.5, 22 °C; concentration(3-Dehydroshikimate) 0 to 0.002 M, Km(3-Dehydroshikimate) 0.0002887 ± 3.893e-05 M, concentration(unknown compound) 2.5e-07 M, kcat 1.331 ± 0.016 s^-1
  3-Dehydroshikimate => H2O + 3,4-Dihydroxybenzoate